Type: protein
Organism: Homo sapiens

Targets:
- [this protein] up-regulates Apoptosis (phenotype) (indirect). PMID 32164705
- [this protein] down-regulates the activity of AKT (protein family) (indirect). PMID 32164705
- [this protein] down-regulates the activity of ERK1/2 (protein family) (indirect). PMID 19151752
- [this protein] down-regulates the activity of ITGB4 (indirect). PMID 19151752
- [this protein] down-regulates the activity of A5/b1 integrin (complex) by binding. PMID 32164705

Regulator: NEU1
Identifier: Q99519
Protein name: Sialidase-1